IL-17 signaling pathway
A study of differential circRNA and lncRNA expressions in COVID-19-infected peripheral blood. Yingping Wu, et al. Sci Rep. 2021;11:7991. PMC8041881, F4

IL-17 signaling pathway. Down- and up-regulations are marked with green and red colors, respectively. Samples are from 3 recurrent COVID-19 patients and 3 healthy people.

Automatic matches of the figure's words to Homo sapiens gene names (unchecked): ELL, TRADD, FADD, IL4, REL, NEB, TRAF3, 100187907, LCN2, MMP13, SF, USP25, TAM
